LC1405 neuroprotective pathway against amyloidB peptide (AB)-induced toxicity
7-Pyrrolidinethoxy-4′-Methoxyisoflavone Prevents Amyloid β–Induced Injury by Regulating Histamine H3 Receptor-Mediated cAMP/CREB and AKT/GSK3β Pathways. Linlin Wang, et al. Front Neurosci. 2019;13:334. PMC6468582, FIGURE 7

Schematic representation of LC1405 neuroprotective pathway against amyloid-β peptide (Aβ)-induced toxicity. Aβ, β-amyloid; ACh, acetylcholine; AKT, protein kinase B; cAMP, cyclic adenosine monophosphate; CREB, cAMP response element binding protein; GSK3β, glycogen synthase kinase 3β; H3R, histamine H3 receptor; PI3K, phosphatidylinositol-3-kinase.

Candidate Homo sapiens genes, from OCR of the figure and alias matching: CREM, AKT1, CREB1, ATF2, AKT3, CREB3L1, CREB3, FGFR3, PIK3CB, PIK3CD, CREB3L4, PIK3CA, CREB3L2, CREB3L3, CREB5, ATF1, AKT2, ASS1, PIK3R5, PIK3R4, GSK3B, PIK3CG, PIK3R3, PIK3R6
